O-antigen biosynthesis beta-1,4-mannosyltransferase
KEGG ortholog K25200
Symbol: rfbO, wbaO
EC: 2.4.1.383
